TRNA-queuosine biosynthesis in Thermus thermophilus (strain ATCC BAA-163 / DSM 7039 / HB27)

Class: tRNA modification

Member: S-adenosylmethionine:tRNA ribosyltransferase-isomerase, gene queA (TT_C0693), UniProt Q72JS5, EC 2.4.99.17
  7-aminomethyl-7-carbaguanosine(34) in tRNA + S-adenosyl-L-methionine = epoxyqueuosine(34) in tRNA + adenine + L-methionine + 2 H(+) [RHEA:32155]
  Location: Cytoplasm
  Function: Transfers and isomerizes the ribose moiety from AdoMet to the 7-aminomethyl group of 7-deazaguanine (preQ1-tRNA) to give epoxyqueuosine (oQ-tRNA).
  Evidence for the pathway: by sequence model
Member: Queuine tRNA-ribosyltransferase, gene tgt (TT_C1676), UniProt Q72H19, EC 2.4.2.29
  7-aminomethyl-7-carbaguanine + guanosine(34) in tRNA = 7-aminomethyl-7-carbaguanosine(34) in tRNA + guanine [RHEA:24104]
  Cofactors: Zn(2+)
  Function: Catalyzes the base-exchange of a guanine (G) residue with the queuine precursor 7-aminomethyl-7-deazaguanine (PreQ1) at position 34 (anticodon wobble position) in tRNAs with GU(N) anticodons (tRNA-Asp, -Asn, -His and -Tyr). Catalysis occurs through a double-displacement mechanism. The nucleophile active site attacks the C1' of nucleotide 34 to detach the guanine base from the RNA, forming a covalent enzyme-RNA intermediate. The proton acceptor active site deprotonates the incoming PreQ1, allowing a nucleophilic attack on the C1' of the ribose to form the product. After dissociation, two additional enzymatic reactions on the tRNA convert PreQ1 to queuine (Q), resulting in the hypermodified nucleoside queuosine (7-(((4,5-cis-dihydroxy-2-cyclopenten-1-yl)amino)methyl)-7-deazaguanosine).
  Evidence for the pathway: by sequence model
